Pathway: phosphatidylcholine biosynthesis
Organism: Arthroderma otae (strain ATCC MYA-4605 / CBS 113480) (Microsporum canis)

Class: Phospholipid metabolism

Member: Phosphatidylethanolamine N-methyltransferase, gene CHO2, UniProt C5FZ62, EC 2.1.1.17
  a 1,2-diacyl-sn-glycero-3-phosphoethanolamine + S-adenosyl-L-methionine = a 1,2-diacyl-sn-glycero-3-phospho-N-methylethanolamine + S-adenosyl-L-homocysteine + H(+) [RHEA:11164]
  Location: Endoplasmic reticulum membrane; Multi-pass membrane protein
  Function: Catalyzes the first step of the methylation pathway of phosphatidylcholine biosynthesis, the SAM-dependent methylation of phosphatidylethanolamine (PE) to phosphatidylmonomethylethanolamine (PMME).
  Evidence for the pathway: by sequence model
